# Spermatozoa
Organism: Homo sapiens
Source: UniProt tissue, tissue

Members (36):
CABYR, CCIN, CFAP251, CT55, CUL3, DCDC2C, DNAH11, DNAH17, DNAH2, DNAH5, DNAH8, DNAH9, DNALI1, DNHD1, GARIN2, GNAT3, GOLGA5, HVCN1, IL4I1, LRRC23, LYZL6, MAP1S, MARCKS, OR1D2, PARK7, PPP1R2B, PRY, RAI14, SERPINA5, SPACA4, SPACA7, TEKT3, TEKT4, TMEM95, TSGA10, TTC29